Pathway: hydrogen sulfide biosynthesis
Organism: Cryptococcus neoformans (strain H99 / ATCC 208821 / CBS 10515 / FGSC 9487) (Cryptococcus neoformans var. grubii serotype A)

Class: Sulfur metabolism

Sub-pathway: sulfite from sulfate
Step 1 of 3: Sulfate adenylyltransferase, gene MET3, UniProt Q8TG24, EC 2.7.7.4
  sulfate + ATP + H(+) = adenosine 5'-phosphosulfate + diphosphate [RHEA:18133]
  Regulation: Allosterically inhibited by 3'-phosphoadenosine 5'-phosphosulfate (PAPS).
  Location: Cytoplasm
  Evidence for the pathway: by sequence model
